Organism: Homo sapiens
Source: TCDB, family

Members (6):
CCN2, CCN3, SGSM3, TBC1D1, TBC1D4, TBC1D5

Category: TBC1 Domain (TBC1)